# Abcc1 (ATP-binding cassette sub-family C member 1, Q8CG09), Rattus norvegicus

Lipid metabolism enzyme curated in SwissLipids (SLP:000000405). Curated reactions: 1.

1. H2O + sphingosine 1-phosphate + ATP => sphingosine 1-phosphate + ADP + H+ + phosphate (RHEA:38952)